Mcat, malonyl CoA:ACP acyltransferase (mitochondrial) (Mus musculus)
============================================================

Lipid-related gene in the LIPID MAPS Proteome Database (LMP000070). Gene ID 223722. UniProt Q8R3F5.

Synonyms: AI225907; BC025519
Alternate names: malonyl-CoA-acyl carrier protein transacylase, mitochondrial; MCT; mitochondrial malonyltransferase; [Acyl-carrier-protein] malonyltransferase; malonyl CoA-acyl carrier protein transacylase, mitochondrial
Map Location: 15 E1 15
EC Number: 2.3.1.39
Catalytic Activity: Malonyl-CoA + an [acyl-carrier-protein] = CoA + a malonyl-[acyl-carrier-protein].
Function: Catalyzes the transfer of a malonyl moiety from malonyl- CoA to the free thiol group of the phosphopantetheine arm of the mitochondrial ACP protein (NDUFAB1). This suggests the existence of the biosynthesis of fatty acids in mitochondrias (By similarity). {ECO:0000250}.
Pathway: Lipid metabolism; fatty acid biosynthesis.
Similarity: Belongs to the type II malonyltransferase family. {ECO:0000305}.
Subcellular Location: Mitochondrion {ECO:0000250}.
KEGG pathways: Fatty acid biosynthesis; Fatty acid metabolism; Metabolic pathways
GO function: [acyl-carrier-protein] S-malonyltransferase activity (IEA); poly(A) RNA binding (IEA)
GO process: fatty acid biosynthetic process (IEA)
GO component: mitochondrion (IDA)
Domains: Acyl transferase; Acyl transferase domain; Acyl transferase/acyl hydrolase/lysophospholipase; Malonyl-CoA ACP transacylase, ACP-binding